Cellular functions of the p53–p21–DREAM–E2F/CHR pathway
Cell cycle arrest through indirect transcriptional repression by p53: I have a DREAM. Kurt Engeland. Cell Death Differ. 2018 Jan;25(1):114-132. PMC5729532, F4

Cellular functions of the p53–p21–DREAM–E2F/CHR pathway. In order to summarize cellular functions regulated by the pathway, gene ontology terms for p53–p21–DREAM–E2F/CHR targets from were compiled
